Organism: Homo sapiens

Regulation collected from pathway and interaction resources:
AR (Androgen receptor) regulates transcription of [this gene product] [HTRIdb; PMID 20610535]

Intercellular roles and location: intracellular, transmembrane

Target: TMEM18
Identifier: Q96B42
Protein name: Transmembrane protein 18